Mycobacterium tuberculosis and apoptosis modulation
Virulence Factors of Mycobacterium tuberculosis as Modulators of Cell Death Mechanisms. Lucero A. Ramon-Luing, et al. Pathogens. 2023 Jun;12(6). PMC10304248, F2

Mycobacterium tuberculosis and apoptosis modulation. The mycobacteria or its virulence factors may modulate apoptosis, both intrinsic and extrinsic pathways at different levels, as inductors (red arrows) or inhibitors (black inhibitors). (a) Apoptosis may be detonated via TNF and FasL impacting initiator caspases-8 and -9 and effector caspases-3 and -7. (b) The intrinsic pathway also may control mycobacteria infection at the mitochondria level, cytochrome c released, and apoptosome formation by activating caspases-9 and -3. (c) TNF death signal may be blocked at DISC formation and caspase-8 activation. (d) The proapoptotic protein BAX may be down-regulated with the H37Ra strain. (e) Mycobacteria may stabilize the anti-apoptotic Bcl-2. (f) Up-regulation at the gene level of FasL and caspases may be done during mycobacteria infection; (g) down-regulation of IL-12 expression and TNF has also been reported

Possible Homo sapiens genes, matched automatically to the figure's text: TNF, TRADD, FADD, BAX, BID, XIAP
